Enzyme: mannose-1-phosphate guanylyltransferase (GDP)
EC 2.7.7.22
Class: Transferases > Transferring phosphorus-containing groups > Nucleotidyltransferases
Systematic name: GDP:alpha-D-mannose-1-phosphate guanylyltransferase
Also called: GDP mannose phosphorylase; mannose 1-phosphate (guanosine diphosphate) guanylyltransferase; GDP mannose phosphorylase; GDP-mannose 1-phosphate guanylyltransferase; guanosine diphosphate-mannose 1-phosphate guanylyltransferase; guanosine diphosphomannose phosphorylase; mannose 1-phosphate guanylyltransferase; GDP:D-mannose-1-phosphate guanylyltransferase

## Reaction
  GDP + alpha-D-mannose 1-phosphate = phosphate + GDP-mannose

## Reactions in KEGG
  GDP + D-Mannose 1-phosphate <=> Orthophosphate + GDP-mannose (R00883)

## Substrates
  GDP; alpha-D-mannose 1-phosphate

## Products
  phosphate; GDP-mannose

## Pathways
  Fructose and mannose metabolism (map00051)
  Amino sugar and nucleotide sugar metabolism (map00520)
  Metabolic pathways (map01100)

## History
  EC 2.7.7.22 created 1965, modified 1976

## References
  CARMINATTI H and CABIB E. Phosphorolysis of the pyrophosphate bond of some nucleotides. Biochim Biophys Acta 53:417-9 (1961) PMID:13876695
